# Mutation-caused epigenetic silencing of MMACHC
KEGG network element N01809, Homo sapiens
Type: Variant

Definition:
PRDX1* =| MMACHC

Steps:
1. PRDX1* represses expression of MMACHC.

Variants:
5052v1 (PRDX1*)  PRDX1 mutation

Genes:
PRDX1; peroxiredoxin 1 (GeneID 5052)
MMACHC; metabolism of cobalamin associated C (GeneID 25974)

Network maps:
Cobalamin transport and metabolism (nt06538)

Pathways:
Cobalamin transport and metabolism (hsa04980)

Diseases:
Methylmalonic aciduria and homocystinuria (H02221)

References:
Gueant JL et al. Publisher Correction: A PRDX1 mutant allele causes a MMACHC secondary epimutation in cblC patients. Nat Commun 9:554 (2018) doi:10.1038/s41467-018-03054-w
Gueant JL et al. APRDX1 mutant allele causes a MMACHC secondary epimutation in cblC patients. Nat Commun 9:67 (2018) doi:10.1038/s41467-017-02306-5
